(S)-2-methylmalate dehydratase
EC 4.2.1.34
Class: Lyases > Carbon-oxygen lyases > Hydro-lyases
Systematic name: (S)-2-methylmalate hydro-lyase (2-methylfumarate-forming)
Also called: mesaconate hydratase; (+)-citramalate hydro-lyase; L-citramalate hydrolase; citramalate dehydratase; (+)-citramalic hydro-lyase; mesaconate mesaconase; mesaconase; (S)-2-methylmalate hydro-lyase

Reaction
  (S)-2-methylmalate = 2-methylfumarate + H2O

Reactions in KEGG
  (S)-2-Methylmalate <=> Mesaconate + H2O (R03693)

Substrates
  (S)-2-methylmalate

Products
  2-methylfumarate; H2O

Pathways
  C5-Branched dibasic acid metabolism (map00660)
  Metabolic pathways (map01100)

Comment
  Also hydrates fumarate to (S)-malate.

History
  EC 4.2.1.34 created 1972

References
  Blair AH and Barker HA. Assay and purification of (+)-citramalate hydro-lyase components from Clostridium tetanomorphum. J Biol Chem 241:400-8 (1966) PMID:5903732
  Wang CC and Barker HA. Purification and properties of L-citramalate hydrolyase. J Biol Chem 244:2516-26 (1969) PMID:5769987
